Organism: Staphylococcus carnosus (strain TM300)

Member: D-alanine--D-alanine ligase, gene ddl (Sca_1583), UniProt B9DMH1, EC 6.3.2.4
  2 D-alanine + ATP = D-alanyl-D-alanine + ADP + phosphate + H(+) [RHEA:11224]
  Cofactors: Mg(2+), Mn(2+)
  Location: Cytoplasm
  Evidence for the pathway: by sequence model
Member: Phospho-N-acetylmuramoyl-pentapeptide-transferase, gene mraY (Sca_0795), UniProt B9DPR2, EC 2.7.8.13
  UDP-N-acetyl-alpha-D-muramoyl-L-alanyl-gamma-D-glutamyl-L-lysyl-D-alanyl-D-alanine + di-trans,octa-cis-undecaprenyl phosphate = Mur2Ac(oyl-L-Ala-gamma-D-Glu-L-Lys-D-Ala-D-Ala)-di-trans,octa-cis-undecaprenyl diphosphate + UMP [RHEA:21920]
  Cofactors: Mg(2+)
  Location: Cell membrane; Multi-pass membrane protein
  Evidence for the pathway: by sequence model
Member: UDP-N-acetylenolpyruvoylglucosamine reductase, gene murB (Sca_0386), UniProt B9DJN5, EC 1.3.1.98
  UDP-N-acetyl-alpha-D-muramate + NADP(+) = UDP-N-acetyl-3-O-(1-carboxyvinyl)-alpha-D-glucosamine + NADPH + H(+) [RHEA:12248]
  Cofactors: FAD
  Location: Cytoplasm
  Function: Cell wall formation.
  Evidence for the pathway: by sequence model
Member: UDP-N-acetylmuramate--L-alanine ligase, gene murC (Sca_1347), UniProt B9DN57, EC 6.3.2.8
  UDP-N-acetyl-alpha-D-muramate + L-alanine + ATP = UDP-N-acetyl-alpha-D-muramoyl-L-alanine + ADP + phosphate + H(+) [RHEA:23372]
  Location: Cytoplasm
  Function: Cell wall formation.
  Evidence for the pathway: by sequence model
Member: UDP-N-acetylmuramoylalanine--D-glutamate ligase, gene murD (Sca_0796), UniProt B9DPR3, EC 6.3.2.9
  UDP-N-acetyl-alpha-D-muramoyl-L-alanine + D-glutamate + ATP = UDP-N-acetyl-alpha-D-muramoyl-L-alanyl-D-glutamate + ADP + phosphate + H(+) [RHEA:16429]
  Location: Cytoplasm
  Function: Cell wall formation. Catalyzes the addition of glutamate to the nucleotide precursor UDP-N-acetylmuramoyl-L-alanine (UMA).
  Evidence for the pathway: by sequence model
Member: UDP-N-acetylglucosamine--N-acetylmuramyl-(pentapeptide) pyrophosphoryl-undecaprenol N-acetylglucosamine transferase, gene murG (Sca_1062), UniProt B9DNZ7, EC 2.4.1.227
  Mur2Ac(oyl-L-Ala-gamma-D-Glu-L-Lys-D-Ala-D-Ala)-di-trans,octa-cis-undecaprenyl diphosphate + UDP-N-acetyl-alpha-D-glucosamine = beta-D-GlcNAc-(1->4)-Mur2Ac(oyl-L-Ala-gamma-D-Glu-L-Lys-D-Ala-D-Ala)-di-trans,octa-cis-undecaprenyl diphosphate + UDP + H(+) [RHEA:23192]
  Location: Cell membrane; Peripheral membrane protein; Cytoplasmic side
  Evidence for the pathway: by sequence model
Member: Glutamate racemase, gene murI (Sca_0770), UniProt B9DPT7, EC 5.1.1.3
  L-glutamate = D-glutamate [RHEA:12813]
  Function: Provides the (R)-glutamate required for cell wall biosynthesis.
  Evidence for the pathway: by sequence model

Pathway: peptidoglycan biosynthesis (cell wall biogenesis) in Staphylococcus carnosus (strain TM300).
